UDP-N-acetyl-D-galactos biosynthesis II

Organism: Mus musculus
Source: MouseCyc (gene list; steps from MetaCyc)

Identifier: PWY-5514
Pathway class: UDP-N-acetyl-D-galactosamine Biosynthesis
Expected taxonomic range: Giardiinae
Key reactions: glucosamine-6-phosphate deaminase
References: PMID 10799561, 11249189, 15133086, 12706796, 17403156, 1484552, 16169849, 15951138, 15133084

Summary (from the reference record of this pathway):
The protozoan parasite Giardia intestinalis (synonyms Giardia lamblia, Giardia duodenalis) is a common cause of enteric disease (giardiasis) in humans and other mammals, worldwide. Its life cycle consists of two stages, a flagellated trophozoite that replicates in the host, and a dormant cyst stage in which the organism is transmitted. Encystment is induced in response to bile in the gastrointestinal tract.

The outer cyst wall is rich in a homopolymer of (β1->3)-N-acetyl-D-galactosamine residues that is biosynthesized from a UDP-N-acetyl-D-galactosamine precursor. This pathway describes the biosynthesis of this precursor, which is derived from endogenous glucose that is converted to fructose-6-phosphate by glycolytic enzymes.

UDP-N-acetyl-D-galactosamine is converted to the homopolymer by cyst wall synthase [PMID 15133086]. The last five enzymes of the pathway are transcriptionally activated when trophozoites are induced to encyst. Their activities greatly increase during encystment. In [PMID 17403156, 16169849, 15951138, 15133084, 12706796, 10799561].

Reaction steps:
1. D-glucopyranose + ATP => D-glucopyranose 6-phosphate + ADP + H+ (EC 2.7.1.1, 2.7.1.2; GLUCOKIN-RXN)
2. α-D-glucose 6-phosphate <=> β-D-fructofuranose 6-phosphate (EC 5.3.1.9; PGLUCISOM-RXN)
3. β-D-fructofuranose 6-phosphate + ammonium <=> D-glucosamine 6-phosphate + H2O (EC 3.5.99.6; GLUCOSAMINE-6-P-DEAMIN-RXN)
4. D-glucosamine 6-phosphate + acetyl-CoA => N-acetyl-D-glucosamine 6-phosphate + H+ + coenzyme A (EC 2.3.1.4; GLUCOSAMINEPNACETYLTRANS-RXN)
5. N-acetyl-D-glucosamine 6-phosphate => N-acetyl-α-D-glucosamine 1-phosphate (EC 5.4.2.3; PHOSACETYLGLUCOSAMINEMUT-RXN)
6. UTP + N-acetyl-α-D-glucosamine 1-phosphate + H+ => UDP-N-acetyl-α-D-glucosamine + diphosphate (EC 2.7.7.23; NAG1P-URIDYLTRANS-RXN)
7. UDP-N-acetyl-α-D-glucosamine => UDP-N-acetyl-α-D-galactosamine (EC 5.1.3.7; UDP-N-ACETYLGLUCOSAMINE-4-EPIMERASE-RXN)

Genes (7): Gnpda2, Gnpda1, Gnpnat1, Pgm3, Pgm1, Uap1, Gale
